# CTK1, Ctk1p (Saccharomyces cerevisiae S288c)

Lipid-related gene in the LIPID MAPS Proteome Database (LMP007064). Gene ID 853718. UniProt Q03957.

Synonyms: -
Alternate names: Ctk1p
EC Number: 2.7.11.23
Catalytic Activity: ATP + [DNA-directed RNA polymerase] = ADP + [DNA-directed RNA polymerase] phosphate.
Disruption Phenotype: Null mutants are viable, but grow more slowly than wild-type cells at 30 degrees Celsius. They are cold- sensitive, failing to grow at 12 degrees Celsius. They display flocculent growth in liquid media and they show abnormal cell morphologies, for example, a significant fraction of the cells are greatly enlarged. Deletion mutant has increased phosphorylation of 'Ser-5' of the CTD repeat during logarithmic growth. Deletion eliminates transient increase in CTD 'Ser-2' phosphorylation observed during diauxic shift. Deletion mutant is synthetically lethal when combined with deletion of DST1 or ELP genes. Deletion mutants are modestly sensitive to the uracil analog 6-azauracil (6AU), which inhibits elongation by depleting nucleotide pools. Deletion mutant is sensitive to the DNA synthesis inhibitor hydroxyurea (HU) and UV irradiation. 'Ser-2' phosphorylation within the CTD repeats is not increased in deletion mutants upon treatment with DNA-damaging agents. {ECO:0000269 PubMed:10488128, ECO:0000269 PubMed:11311553, ECO:0000269 PubMed:12684377, ECO:0000269 PubMed:7565723}.
Function: Catalytic subunit of the CTDK-I complex, which hyperphosphorylates the C-terminal heptapeptide repeat domain (CTD) of the largest RNA polymerase II subunit. CTDK-I phosphorylates 'Ser-5' if the CTD substrate is not phosphorylated at 'Ser-5', but will phosphorylate 'Ser-2' of a CTD substrate if 'Ser-5' is already phosphorylated. CTDK-I is also more reactive toward substrates that are prephosphorylated at 'Ser-2' or 'Ser-5' compared with an unphosphorylated CTD substrate, therefore efficiently creating doubly phosphorylated CTD repeats. Involved in RNA polymerase II transcriptional elongation, and through PTI1, pre-mRNA 3'-end processing. Participates in both positive and negative regulation of CTD phosphorylation. Required for DNA damage induced transcription, including the expression of the RNR genes, and reprogramming of gene expression upon amino acid starvation. Required for SET2 mediated H3K36 methylation. Also regulates H3K4 methylation. Controls the maintenance of suppressive chromatin in the coding regions of genes by both promoting H3K36 methylation, which leads to histone deacetylation, and catalyzing phosphorylation of the CTD required to localize H3K4 chromatin modification specifically to the 5' ends of genes, thereby creating a boundary for H3K4 methylation that prevents a mark associated with transcriptional initiation from spreading into the bodies of genes. Involved in RNA polymerase I transcription. Involved in telomere maintenance. Acts together with SNF1 to induce GSY2 transcription in response to glucose limitation. Involved in the adaptation to alternative carbon sources, including galactose, glycerol and ethanol, but not raffinose. Required for the integrity of the rDNA locus. Functions in translation elongation by enhancing decoding fidelity. Needed for translational accuracy by phosphorylating RPS2. {ECO:0000269 PubMed:10488128, ECO:0000269 PubMed:12504017, ECO:0000269 PubMed:12629047, ECO:0000269 PubMed:12684377, ECO:0000269 PubMed:15047695, ECO:0000269 PubMed:15161972, ECO:0000269 PubMed:15520468, ECO:0000269 PubMed:16182287, ECO:0000269 PubMed:16984969, ECO:0000269 PubMed:17088384, ECO:0000269 PubMed:17545469, ECO:0000269 PubMed:9110987}.
Ptm: Phosphorylated on Thr-338 by CAK1. Phosphorylation is essential for the elevated CTD Ser-2 phosphorylation and required to activate transcription of stationary-phase genes during the diauxic shift. {ECO:0000269 PubMed:15870265}.
Similarity: Belongs to the protein kinase superfamily. CMGC Ser/Thr protein kinase family. CDC2/CDKX subfamily. {ECO:0000305}.
Similarity: Contains 1 protein kinase domain. {ECO:0000255 PROSITE-ProRule:PRU00159}.
Subcellular Location: Nucleus, nucleolus. Cytoplasm.
Subunit: CTDK-I consists of three subunits, CTK1, CTK2 and CTK3 (also called alpha, beta and gamma). Interacts directly with the CTK2 and CTK3 subunits, this interaction is required for kinase activity. Interacts with RNA polymerase I. Interacts with SNF1, but only at low glucose concentrations. Interacts with translating ribosomes. {ECO:0000269 PubMed:11118453, ECO:0000269 PubMed:15520468, ECO:0000269 PubMed:16182287, ECO:0000269 PubMed:17545469, ECO:0000269 PubMed:7565723}.
GO function: ATP binding (IEA); cyclin-dependent protein serine/threonine kinase activity (IDA); RNA polymerase II carboxy-terminal domain kinase activity (IEA)
GO process: cellular response to DNA damage stimulus (IEA); mRNA 3'-end processing (IMP); peptidyl-serine phosphorylation (IDA); phosphorylation of RNA polymerase II C-terminal domain (IMP); positive regulation of DNA-templated transcription, elongation (IDA); positive regulation of transcription from RNA polymerase I promoter (IMP); positive regulation of translational fidelity (IMP); protein phosphorylation (IMP); regulation of cell cycle (IDA); transcription, DNA-templated (IEA); translation (IEA)
GO component: cytoplasm (IEA); nucleolus (IDA); nucleoplasm (IDA); nucleus (IDA); trimeric positive transcription elongation factor complex b (IDA)
Domains: Protein kinase domain; Protein kinase, ATP binding site; Protein kinase-like domain; Serine/threonine-protein kinase, active site; Serine/threonine/dual specificity protein kinase, catalytic domain